Relations of Homo sapiens KCNJ5 in PhosphoSitePlus, through Pathway Commons

KCNJ5 has its phosphorylation controlled by PRKACA [PMID 23305758].